RHEA:79819: L-ribulose 5-phosphate + H2O = L-ribulose + phosphate

Left side:
- L-ribulose 5-phosphate [L-ribulose 5-phosphate(2−)]: CHEBI:58226; formula C5H9O8P, charge -2; SMILES O=C(CO)[C@@H](O)[C@@H](O)COP(=O)([O-])[O-]
- H2O [water]: CHEBI:15377; formula H2O, charge 0; SMILES O
Right side:
- L-ribulose: CHEBI:16880; formula C5H10O5, charge 0; SMILES O=C(CO)[C@@H](O)[C@@H](O)CO
- phosphate [hydrogenphosphate]: CHEBI:43474; formula HO4P, charge -2; SMILES O=P([O-])([O-])O
Reaction SMILES (left to right): O=C(CO)[C@@H](O)[C@@H](O)COP(=O)([O-])[O-].[H]O[H]>>O=C(CO)[C@@H](O)[C@@H](O)CO.O=P([O-])([O-])O
Status: approved, chemically balanced.

Literature: PMID:38593075
